FYB1 (FYN binding protein)
Signalling relations curated in SPIKE. Organism: Homo sapiens.

Upstream: FYN activates (+) FYB1 by phosphorylation [Veale 1999, PMID 10497204]
Interacts with: SKAP2 [PMID 9755858]; ABL1 [PMID 17474147]; FASLG [PMID 19807924]; SLK [PMID 17474147]; SH2D1A (Y2H) [PMID 15096483]; LCP2 [PMID 9115214, 9207119]; SKAP1 [PMID 19798671]; VASP [PMID 10747096]; ENAH [PMID 10747096]; EVL [PMID 10747096]; NCK1 [PMID 17474147]; MTTP [PMID 17474147]; FYN (IP) [PMID 9207119, 10497204, 16713569]